A compound

[Properties]
* Formula: C15H8O7
* Exact mass: 300.0270
* Mol weight: 300.22

[Classification]
* Lipids > PK  Polyketides > PK13 Aromatic polyketides > PK1304 Anthracenes and phenanthrenes
* Phytochemical compounds > Polyketides > Anthraquinones > Anthraquinone type

Name of this compound: Pseudopurpurin
KEGG compound C10394

[Cross-references]
* CAS: 476-41-5
* PubChem: 12580
* KNApSAcK: C00002856
* NIKKAJI: J12.549K
